PIP5K1A (Phosphatidylinositol 4-phosphate 5-kinase type-1 alpha, Q99755, 3), Homo sapiens

Lipid metabolism enzyme curated in SwissLipids (SLP:000000553). Curated reactions: 4.

- 1-octadecanoyl-2-(5Z,8Z,11Z,14Z-eicosatetraenoyl)-sn-glycero-3-phospho-1D-myo-inositol-4-phosphate + ATP => ADP + 1-octadecanoyl-2-(5Z,8Z,11Z,14Z-eicosatetraenoyl)-sn-glycero-3-phospho-1D-myo-inositol-4,5-bisphosphate + H+ [RHEA:40364]
- 1-octadecanoyl-2-(9Z-octadecenoyl)-sn-glycero-3-phospho-1D-myo-inositol-4-phosphate + ATP => ADP + 1-octadecanoyl-2-(9Z-octadecenoyl)-sn-glycero-3-phospho-1D-myo-inositol-4,5-bisphosphate + H+ [RHEA:40368]
- ATP + 1-octadecanoyl-2-(9Z-octadecenoyl)-sn-glycero-3-phospho-1D-myo-inositol => ADP + H+ + 1-octadecanoyl-2-(9Z-octadecenoyl)-sn-glycero-3-phospho-1D-myo-inositol-5-phosphate [RHEA:40380]
- 1-octadecanoyl-2-(9Z,12Z-octadecadienoyl)-sn-glycero-3-phospho-1D-myo-inositol + ATP => H+ + ADP + 1-octadecanoyl-2-(9Z,12Z-octadecadienoyl)-sn-glycero-3-phospho-1D-myo-inositol-5-phosphate [RHEA:40384]